coenzyme F420-0:L-glutamate ligase
Rhea reaction RHEA:30555

Enzyme classification: EC 6.3.2.31, coenzyme F420-0:L-glutamate ligase
Equation: oxidized coenzyme F420-0 + GTP + L-glutamate = oxidized coenzyme F420-1 + GDP + phosphate + H(+)
Left side:
- oxidized coenzyme F420-0 [F420-0(3−)]: CHEBI:59907; formula C19H19N3O12P, charge -3; SMILES C[C@H](OP(=O)([O-])OC[C@@H](O)[C@@H](O)[C@@H](O)Cn1c2nc(=O)[n-]c(=O)c-2cc2ccc(O)cc21)C(=O)[O-]
- GTP [GTP(4−)]: CHEBI:37565; formula C10H12N5O14P3, charge -4; SMILES Nc1nc2c(ncn2[C@@H]2O[C@H](COP(=O)([O-])OP(=O)([O-])OP(=O)([O-])[O-])[C@@H](O)[C@H]2O)c(=O)[nH]1
- L-glutamate [L-glutamate(1−)]: CHEBI:29985; formula C5H8NO4, charge -1; SMILES [NH3+][C@@H](CCC(=O)[O-])C(=O)[O-]
Right side:
- oxidized coenzyme F420-1 [coenzyme F420-1(4−)]: CHEBI:59920; formula C24H25N4O15P, charge -4; SMILES C[C@H](OP(=O)([O-])OC[C@@H](O)[C@@H](O)[C@@H](O)Cn1c2nc(=O)[n-]c(=O)c-2cc2ccc(O)cc21)C(=O)N[C@@H](CCC(=O)[O-])C(=O)[O-]
- GDP [GDP(3−)]: CHEBI:58189; formula C10H12N5O11P2, charge -3; SMILES Nc1nc2c(ncn2[C@@H]2O[C@H](COP(=O)([O-])OP(=O)([O-])[O-])[C@@H](O)[C@H]2O)c(=O)[nH]1
- phosphate [hydrogenphosphate]: CHEBI:43474; formula HO4P, charge -2; SMILES O=P([O-])([O-])O
- H(+) [hydron]: CHEBI:15378; formula H, charge 1; SMILES [H+]
Reaction SMILES (left to right): C[C@H](OP(=O)([O-])OC[C@@H](O)[C@@H](O)[C@@H](O)CN1C2=CC(O)=CC=C2/C=C2C(=O)[N-]C(=O)\N=C/21)C(=O)[O-].NC1=NC2=C(N=CN2[C@@H]2O[C@H](COP(=O)([O-])OP(=O)([O-])OP(=O)([O-])[O-])[C@@H](O)[C@H]2O)C(=O)N1.[NH3+][C@@H](CCC(=O)[O-])C(=O)[O-]>>C[C@H](OP(=O)([O-])OC[C@@H](O)[C@@H](O)[C@@H](O)CN1C2=CC(O)=CC=C2/C=C2C(=O)[N-]C(=O)\N=C/21)C(=O)N[C@@H](CCC(=O)[O-])C(=O)[O-].NC1=NC2=C(N=CN2[C@@H]2O[C@H](COP(=O)([O-])OP(=O)([O-])[O-])[C@@H](O)[C@H]2O)C(=O)N1.O=P([O-])([O-])O.[H+]
Status: approved, chemically balanced.
Gene Ontology function: GO:0052618 coenzyme F420-0:L-glutamate ligase activity
Specific form of: oxidized coenzyme F420-(gamma-L-Glu)(n) + GTP + L-glutamate = oxidized coenzyme F420-(gamma-L-Glu)(n+1) + GDP + phosphate + H(+) (RHEA:51236)

Enzymes curated in Swiss-Prot (29 proteins, 29 organisms):
- Archaeoglobus fulgidus (strain ATCC 49558 / DSM 4304 / JCM 9628 / NBRC 100126 / VC-16): cofE, Coenzyme F420:L-glutamate ligase (O28028; experimental; PMID:17669425)
- Methanocaldococcus jannaschii (strain ATCC 43067 / DSM 2661 / JAL-1 / JCM 10045 / NBRC 100440) (Methanococcus jannaschii): cofE, Coenzyme F420:L-glutamate ligase (Q58178; experimental; PMID:12911320)
- Mycobacterium tuberculosis (strain ATCC 25618 / H37Rv): fbiB, Bifunctional F420 biosynthesis protein FbiB (P9WP79; experimental; PMID:26861878)
- Mycolicibacterium smegmatis (strain ATCC 700084 / mc(2)155) (Mycobacterium smegmatis): fbiB, Bifunctional F420 biosynthesis protein FbiB (A0QTG1; experimental; PMID:12911320)
- Haloarcula marismortui (strain ATCC 43049 / DSM 3752 / JCM 8966 / VKM B-1809) (Halobacterium marismortui): cofE, Coenzyme F420:L-glutamate ligase (Q5UZQ7; by sequence model)
- Halobacterium salinarum (strain ATCC 29341 / DSM 671 / R1): cofE, Coenzyme F420:L-glutamate ligase (B0R870; by sequence model)
- Halobacterium salinarum (strain ATCC 700922 / JCM 11081 / NRC-1) (Halobacterium halobium): cofE, Coenzyme F420:L-glutamate ligase (Q9HME1; by sequence model)
- Halorubrum lacusprofundi (strain ATCC 49239 / DSM 5036 / JCM 8891 / ACAM 34): cofE, Coenzyme F420:L-glutamate ligase (B9LPH6; by sequence model)
- Kitasatospora aureofaciens (Streptomyces aureofaciens): fbiB, Bifunctional F420 biosynthesis protein FbiB (Q75UN0; by sequence model)
- Methanococcus maripaludis (strain C6 / ATCC BAA-1332): cofE, Coenzyme F420:L-glutamate ligase (A9AB07; by sequence model)
- Methanococcus maripaludis (strain C7 / ATCC BAA-1331): cofE, Coenzyme F420:L-glutamate ligase (A6VFM8; by sequence model)
- Methanococcus maripaludis (strain DSM 14266 / JCM 13030 / NBRC 101832 / S2 / LL): cofE, Coenzyme F420:L-glutamate ligase (Q6LYQ1; by sequence model)
- Methanopyrus kandleri (strain AV19 / DSM 6324 / JCM 9639 / NBRC 100938): cofE, Coenzyme F420:L-glutamate ligase (Q8TWR1; by sequence model)
- Methanosarcina acetivorans (strain ATCC 35395 / DSM 2834 / JCM 12185 / C2A): cofE, Coenzyme F420:L-glutamate ligase (Q8TUD3; by sequence model)
- Methanosarcina barkeri (strain Fusaro / DSM 804): cofE, Coenzyme F420:L-glutamate ligase (Q46E62; by sequence model)
- Methanosarcina mazei (strain ATCC BAA-159 / DSM 3647 / Goe1 / Go1 / JCM 11833 / OCM 88) (Methanosarcina frisia): cofE, Coenzyme F420:L-glutamate ligase (Q8PX01; by sequence model)
- Methanothermobacter thermautotrophicus (strain ATCC 29096 / DSM 1053 / JCM 10044 / NBRC 100330 / Delta H) (Methanobacterium thermoautotrophicum): cofE, Coenzyme F420:L-glutamate ligase (O27098; by sequence model)
- Mycobacterium avium (strain 104): fbiB, Bifunctional F420 biosynthesis protein FbiB (A0QKC8; by sequence model)
- Mycobacterium bovis (strain ATCC BAA-935 / AF2122/97): fbiB, Bifunctional F420 biosynthesis protein FbiB (Q7TWV3; by sequence model)
- Mycobacterium bovis (strain BCG / Pasteur 1173P2): fbiB, Bifunctional F420 biosynthesis protein FbiB (A1KNR4; by sequence model)
- Mycobacterium bovis (strain BCG / Tokyo 172 / ATCC 35737 / TMC 1019): fbiB, Bifunctional F420 biosynthesis protein FbiB (C1AH36; by sequence model)
- Mycobacterium leprae (strain TN): fbiB, Bifunctional F420 biosynthesis protein FbiB (Q9CCK2; by sequence model)
- Mycobacterium tuberculosis (strain ATCC 25177 / H37Ra): fbiB, Bifunctional F420 biosynthesis protein FbiB (A5U7T6; by sequence model)
- Mycobacterium tuberculosis (strain CDC 1551 / Oshkosh): fbiB, Bifunctional F420 biosynthesis protein FbiB (P9WP78; by sequence model)
- Mycolicibacterium paratuberculosis (strain ATCC BAA-968 / K-10) (Mycobacterium paratuberculosis): fbiB, Bifunctional F420 biosynthesis protein FbiB (Q73UJ3; by sequence model)
- Natronomonas pharaonis (strain ATCC 35678 / DSM 2160 / CIP 103997 / JCM 8858 / NBRC 14720 / NCIMB 2260 / Gabara) (Halobacterium pharaonis): cofE, Coenzyme F420:L-glutamate ligase (Q3ITB6; by sequence model)
- Nocardia farcinica (strain IFM 10152): fbiB, Bifunctional F420 biosynthesis protein FbiB (Q5YQS0; by sequence model)
- Streptomyces avermitilis (strain ATCC 31267 / DSM 46492 / JCM 5070 / NBRC 14893 / NCIMB 12804 / NRRL 8165 / MA-4680): fbiB, Bifunctional F420 biosynthesis protein FbiB (Q82DE3; by sequence model)
- Streptomyces coelicolor (strain ATCC BAA-471 / A3(2) / M145): fbiB, Bifunctional F420 biosynthesis protein FbiB (Q9KZK8; by sequence model)

Literature: PMID:12911320, PMID:17669425
